A KEGG ortholog group

## Pathways
* Basal transcription factors (map03022)

## Functional classification
* KEGG Orthology (KO) > Brite Hierarchies > Protein families: genetic information processing > Transcription machinery
* Transcription machinery > Eukaryotic type > RNA polymerase II system > Basal transcription factors > TFIID
* Transcription machinery > Eukaryotic type > RNA polymerase II system > Coactivators > SAGA/TFTC/STAGA complex

Name of this ortholog: transcription initiation factor TFIID subunit 9
KEGG ortholog K14535
Symbol: TAF9

## Genes in model organisms
* Homo sapiens (human): TAF9
* Mus musculus (house mouse): Taf9
* Rattus norvegicus (rat): Taf9
* Danio rerio (zebrafish): taf9

## Cross-references
* GO: 0016251

## References
* Frontini M et al. TAF9b (formerly TAF9L) is a bona fide TAF that has unique and overlapping roles with TAF9. Mol Cell Biol 25:4638-49 (2005) PMID:15899866
